Regulator: SMN complex
Type: complex
Organism: Homo sapiens
Identifier: SIGNOR-C158
Members: GEMIN2, GEMIN4, SMN1, GEMIN5, GEMIN6, GEMIN7, DDX20

Targets:
- SMN complex (complex) up-regulates Spliceosomal_snRNP_assembly (phenotype) (indirect). PMID 9323129